# birinapant
Type: synthetic organic

Targets:
1. baculoviral IAP repeat containing 2 [BIRC2] (antagonist; pKd 9.0; human; PMID 23225169)
2. X-linked inhibitor of apoptosis [XIAP] (antagonist; pKd 7.3; human; PMID 23225169)